1,4-dihydroxy-2-naphthoate biosynthesis in Bacillus thuringiensis (strain Al Hakam)

Class: Quinol/quinone metabolism

Sub-pathway: 1,4-dihydroxy-2-naphthoate from chorismate
Step 2 of 7: 2-succinyl-5-enolpyruvyl-6-hydroxy-3-cyclohexene-1-carboxylate synthase, gene menD (BALH_4421), UniProt A0RK76, EC 2.2.1.9
  isochorismate + 2-oxoglutarate + H(+) = 5-enolpyruvoyl-6-hydroxy-2-succinyl-cyclohex-3-ene-1-carboxylate + CO2 [RHEA:25593]
  Cofactors: Mg(2+), Mn(2+), thiamine diphosphate
  Function: Catalyzes the thiamine diphosphate-dependent decarboxylation of 2-oxoglutarate and the subsequent addition of the resulting succinic semialdehyde-thiamine pyrophosphate anion to isochorismate to yield 2-succinyl-5-enolpyruvyl-6-hydroxy-3-cyclohexene-1-carboxylate (SEPHCHC).
  Evidence for the pathway: by sequence model
Step 5 of 7: 2-succinylbenzoate--CoA ligase, gene menE (BALH_4418), UniProt A0RK73, EC 6.2.1.26
  2-succinylbenzoate + ATP + CoA = 2-succinylbenzoyl-CoA + AMP + diphosphate [RHEA:17009]
  Function: Converts 2-succinylbenzoate (OSB) to 2-succinylbenzoyl-CoA (OSB-CoA).
  Evidence for the pathway: by sequence model
